Reaction: D-2-Chloropropanoate <-> D-2-Chloropropanoate (SABIO-RK)

Mus musculus: enzyme, Slc16a1 (P53986). Source: The kinetics, substrate and inhibitor specificity of the lactate transporter of Ehrlich-Lettre tumour cells studied with the intracellular pH indicator BCECF (PMID 7818477).
  - D-2-Chloropropanoate => D-2-Chloropropanoate; tissue Ehrlich ascites tumor cell; pH 7.4, 25 °C; Km(D-2-Chloropropanoate) 0.00074 ± 0.00017 M, rate const. 0.007333 ± 0.00055 s^-1, concentration(D-2-Chloropropanoate) 0.0005 to 0.01 M, Vmax 0.000205 ± 3.283e-05 M s^-1
Rattus norvegicus: enzyme, Slc16a1 (P53987). Source: The kinetics, substrate, and inhibitor specificity of the monocarboxylate (lactate) transporter of rat liver cells determined using the fluorescent intracellular pH indicator, 2',7'-bis(carboxyethyl)-5(6)-carboxyfluorescein (PMID 8557697).
  - D-2-Chloropropanoate => D-2-Chloropropanoate; tissue hepatocyte; rate law Michaelis-Menten; pH 7.4, 25 °C; Vmax 0.00015 ± 3.667e-05 M s^-1, Km(D-2-Chloropropanoate) 0.0005 ± 8e-05 M
  - D-2-Chloropropanoate => D-2-Chloropropanoate; tissue hepatocyte; rate law Michaelis-Menten; pH 7.4, 4 °C; Km(D-2-Chloropropanoate) 0.00035 ± 0.0001 M